Frem1 (MGI:MGI:2670972)
GO-CAM causal activity model. Organism: Mus musculus.

Annotated activities:
- Frem1 acts causally upstream of or within cell-matrix adhesion (occurs in epidermis) [mutant phenotype: PMID 15345741]
Other statements:
- Frem1 (located in basement membrane (part of embryo)) [direct assay: PMID 18757743]
- Frem1 (located in basement membrane) [direct assay: PMID 16880404]